yersiniabactin salicyl-AMP ligase
KEGG ortholog K04783
Symbol: irp5, ybtE
EC: 6.3.2.-

[Pathways]
* Biosynthesis of siderophore group nonribosomal peptides (map01053)

[Functional classification]
* KEGG Orthology (KO) > Brite Hierarchies > Protein families: metabolism > Polyketide biosynthesis proteins
* Polyketide biosynthesis proteins > Nonribosomal peptide synthetase (NRPS) > Nonlinear NRPS > Yersiniabactin synthetase

[Cross-references]
* COG: COG1021

[References]
* Gehring AM et al. Iron acquisition in plague: modular logic in enzymatic biogenesis of yersiniabactin by Yersinia pestis. Chem Biol 5:573-86 (1998) PMID:9818149
